Phenylphosphate (cpd01773) in ModelSEED biochemistry

formula C6H5O4P, charge -2, mass 173.0; SMILES O=P([O-])([O-])Oc1ccccc1; InChIKey CMPQUABWPXYYSH-UHFFFAOYSA-L

Synonyms: Phenolic phosphate; phenol-phosphate; phenolic phosphate; phenyl phosphate

KEGG C02734; MetaCyc PHENOL-PHOSPHATE; BiGG pphos

Formed in:
- Phenol + Alkylphosphonate <=> Phenylphosphate + RH (rxn06946, EC 2.7.1.-, 2.7.9.-)
- H2O + ATP + Phenol => Phosphate + AMP + 2 H+ + Phenylphosphate (rxn12009, EC 2.7.9.-)
- Phenol + C06235 <=> Phenylphosphate + RH (rxn31707, EC 2.7.9.-)
Consumed in:
- H2O + CO2 + Phenylphosphate <=> Phosphate + H+ + 4-Hydroxybenzoate (rxn03882, EC 6.4.1.-)
- H2O + Phenylphosphate => Phosphate + Phenol (rxn20536)